Organism: Escherichia coli K-12 MG1655
EC: 4.1.2.28
General function: Involved in catalytic activity
Specific function: Specific function unknown

## Metabolites
(2S,4S)-4-Hydroxy-2,3,4,5-tetrahydrodipicolinate; 2,3-Dihydrodipicolinic acid; Hydrogen ion; L-Aspartate-semialdehyde; Pyruvic acid; Water

## Gene Ontology
Function: catalytic activity; lyase activity
Process: metabolic process

## References
PMID 9278503, PMID 7610040, PMID 16738553

Protein: Uncharacterized protein yjhH (yjhH, b4298, UniProt P39359)